Pathway figure: A partial diagram of the phenylpropanoid pathway showing intermediates and enzymes involved in isoflavone synthesis, as well as some branched pathways
Paper: Definition of Soybean Genomic Regions That Control Seed Phytoestrogen Amounts. My A. Kassem, et al. J Biomed Biotechnol. 2004 Apr 27;2004(1):52-60. PMC545653, F3

Caption: A partial diagram of the phenylpropanoid pathway showing intermediates and enzymes involved in isoflavone synthesis, as well as some branched pathways. The enzymes in bold are encoded by genes expressed as transgenes in Yu et al []. Genes encoding the underlined enzymes have been shown to be activated in maize by C1 and R. Dotted arrows represent multiple steps. Enzymes are indicated in italics (adapted from [, ]). Glycitein (a glyceollin) is hypothesized to be made from daidzein in a multistep process (hydroxylation, oxidation, and acetylation) see .
